PqsB (pqsB, PA0997); also called 2-heptyl-4(1H)-quinolone synthase

Organism: Pseudomonas aeruginosa PAO1
Location: Cytoplasmic
General function: secondary metabolite biosynthetic process, metabolic process
Specific function: catalytic activity

Reactions:
2-aminobenzoylacetate + Octanoyl-CoA => H2O + CO2 + Coenzyme A+HHQ

Metabolites:
2-aminobenzoylacetyl-CoA; Octanoyl-CoA; Cardon Dioxide; HHQ; Coenzyme A; H2O

Gene Ontology:
Function: catalytic activity
Process: secondary metabolite biosynthetic process; metabolic process